Pathway: thiamine diphosphate biosynthesis
Organism: Nitratiruptor sp. (strain SB155-2)

Class: Cofactor biosynthesis

Member: Phosphomethylpyrimidine synthase, gene thiC (NIS_0596), UniProt A6Q2K1, EC 4.1.99.17
  5-amino-1-(5-phospho-beta-D-ribosyl)imidazole + S-adenosyl-L-methionine = 4-amino-2-methyl-5-(phosphooxymethyl)pyrimidine + CO + 5'-deoxyadenosine + formate + L-methionine + 3 H(+) [RHEA:24840]
  Cofactors: [4Fe-4S] cluster
  Function: Catalyzes the synthesis of the hydroxymethylpyrimidine phosphate (HMP-P) moiety of thiamine from aminoimidazole ribotide (AIR) in a radical S-adenosyl-L-methionine (SAM)-dependent reaction.
  Evidence for the pathway: by sequence model
Member: Thiazole synthase, gene thiG (NIS_0174), UniProt A6Q1C9, EC 2.8.1.10
  [ThiS sulfur-carrier protein]-C-terminal-Gly-aminoethanethioate + 2-iminoacetate + 1-deoxy-D-xylulose 5-phosphate = [ThiS sulfur-carrier protein]-C-terminal Gly-Gly + 2-[(2R,5Z)-2-carboxy-4-methylthiazol-5(2H)-ylidene]ethyl phosphate + 2 H2O + H(+) [RHEA:26297]
  Location: Cytoplasm
  Function: Catalyzes the rearrangement of 1-deoxy-D-xylulose 5-phosphate (DXP) to produce the thiazole phosphate moiety of thiamine. Sulfur is provided by the thiocarboxylate moiety of the carrier protein ThiS. In vitro, sulfur can be provided by H(2)S.
  Evidence for the pathway: by sequence model
